Organism: Streptococcus pyogenes serotype M3 (strain ATCC BAA-595 / MGAS315)

Sub-pathway: D-glyceraldehyde 3-phosphate and glycerone phosphate from D-glucose
Step 2 of 4: Glucose-6-phosphate isomerase, gene pgi (SpyM3_0156), UniProt P0DB24, EC 5.3.1.9
  alpha-D-glucose 6-phosphate = beta-D-fructose 6-phosphate [RHEA:11816]
  Location: Cytoplasm
  Function: Catalyzes the reversible isomerization of glucose-6-phosphate to fructose-6-phosphate.
  Evidence for the pathway: by sequence model
Step 3 of 4: ATP-dependent 6-phosphofructokinase, gene pfkA (SpyM3_0913), UniProt P0DD02, EC 2.7.1.11
  beta-D-fructose 6-phosphate + ATP = beta-D-fructose 1,6-bisphosphate + ADP + H(+) [RHEA:16109]
  Cofactors: Mg(2+)
  Regulation: Allosterically activated by ADP and other diphosphonucleosides, and allosterically inhibited by phosphoenolpyruvate.
  Location: Cytoplasm
  Function: Catalyzes the phosphorylation of D-fructose 6-phosphate to fructose 1,6-bisphosphate by ATP, the first committing step of glycolysis.
  Evidence for the pathway: by sequence model
Step 4 of 4: Fructose-bisphosphate aldolase, gene fba (SpyM3_1630), UniProt P0CZ58, EC 4.1.2.13
  beta-D-fructose 1,6-bisphosphate = D-glyceraldehyde 3-phosphate + dihydroxyacetone phosphate [RHEA:14729]
  Cofactors: Zn(2+)
  Function: Catalyzes the aldol condensation of dihydroxyacetone phosphate (DHAP or glycerone-phosphate) with glyceraldehyde 3-phosphate (G3P) to form fructose 1,6-bisphosphate (FBP) in gluconeogenesis and the reverse reaction in glycolysis.

Sub-pathway: D-glyceraldehyde 3-phosphate from glycerone phosphate
Step 1 of 1: Triosephosphate isomerase, gene tpiA (SpyM3_0433), UniProt P0DG10, EC 5.3.1.1
  D-glyceraldehyde 3-phosphate = dihydroxyacetone phosphate [RHEA:18585]
  Location: Cytoplasm
  Evidence for the pathway: by sequence model

Sub-pathway: pyruvate from D-glyceraldehyde 3-phosphate
Step 1 of 5: Glyceraldehyde-3-phosphate dehydrogenase, gene gap (SpyM3_0201), UniProt P0DB18, EC 1.2.1.12
  D-glyceraldehyde 3-phosphate + phosphate + NAD(+) = (2R)-3-phospho-glyceroyl phosphate + NADH + H(+) [RHEA:10300]
  Location: Cytoplasm
  Evidence for the pathway: curator inference
Step 2 of 5: Phosphoglycerate kinase, gene pgk (SpyM3_1624), UniProt P0DD04, EC 2.7.2.3
  (2R)-3-phosphoglycerate + ATP = (2R)-3-phospho-glyceroyl phosphate + ADP [RHEA:14801]
  Location: Cytoplasm
  Evidence for the pathway: by sequence model
Step 3 of 5: 2,3-bisphosphoglycerate-dependent phosphoglycerate mutase, gene gpmA (SpyM3_1090), UniProt P0DD06, EC 5.4.2.11
  (2R)-2-phosphoglycerate = (2R)-3-phosphoglycerate [RHEA:15901]
  Function: Catalyzes the interconversion of 2-phosphoglycerate and 3-phosphoglycerate.
  Evidence for the pathway: by sequence model
Step 4 of 5: Enolase, gene eno (SpyM3_0479), UniProt P0DA94, EC 4.2.1.11
  (2R)-2-phosphoglycerate = phosphoenolpyruvate + H2O [RHEA:10164]
  Cofactors: Mg(2+)
  Location: Cytoplasm. Secreted. Cell surface
  Function: Catalyzes the reversible conversion of 2-phosphoglycerate (2-PG) into phosphoenolpyruvate (PEP). It is essential for the degradation of carbohydrates via glycolysis.
  Evidence for the pathway: by sequence model

Pathway: glycolysis (carbohydrate degradation) in Streptococcus pyogenes serotype M3 (strain ATCC BAA-595 / MGAS315).
